geranylgeranyl transferase type-1 subunit beta
KEGG ortholog K11713
Symbol: PGTB1
EC: 2.5.1.59

[Functional classification]
KEGG Orthology (KO) > Brite Hierarchies > Protein families: metabolism > Prenyltransferases
Enzymes > 2. Transferases > 2.5  Transferring alkyl or aryl groups, other than methyl groups > 2.5.1  Transferring alkyl or aryl groups, other than methyl groups (only sub-subclass identified to date) > 2.5.1.59  protein geranylgeranyltransferase type I
Prenyltransferases > Protein prenylation > Farnesyltransferase/geranylgeranyltransferase 1

[Genes in model organisms]
Homo sapiens (human): PGGT1B
Mus musculus (house mouse): Pggt1b
Drosophila melanogaster (fruit fly): betaggt-I
Caenorhabditis elegans (nematode): Y48E1B.3
Saccharomyces cerevisiae (budding yeast): CDC43
Arabidopsis thaliana (thale cress): PGGT-I
Rattus norvegicus (rat): Pggt1b
Danio rerio (zebrafish): pggt1b
Schizosaccharomyces pombe (fission yeast): cwg2
Oryza sativa japonica (Japanese rice): HACD

[Cross-references]
GO: 0004662

[References]
Zhang FL et al. cDNA cloning and expression of rat and human protein geranylgeranyltransferase type-I. J Biol Chem 269:3175-80 (1994) PMID:8106351
